Bex2 (MGI:MGI:1338017)
Organism: Mus musculus
Type: Gene Ontology causal activity model

Other statements:
- Bex2 (located in cytoplasm) [sequence orthology: PMID 15958283]
- Bex2 (located in nucleus) [sequence orthology: PMID 15958283]